Pathway figure: Exploration of Homocysteine Metabolism and Genetics in Autism Spectrum Disorder
Paper: Exploration of Homocysteine Metabolism and Genetics in Autism Spectrum Disorder. Melissa Rouphael, et al. Nutrients. 2025 Dec;17(23). PMC12694166, F1

Caption: Homocysteine metabolism: Remethylation pathway (Created by Biorender) [28]
